Cyclo(L-leucyl-L-leucyl)
KEGG compound C20514
Also called: (3S,6S)-3,6-Diisobutylpiperazine-2,5-dione

[Properties]
Formula: C12H22N2O2
Exact mass: 226.1681
Mol weight: 226.32

[Reactions]
Cyclo(L-leucyl-L-leucyl) + 6 Reduced ferredoxin + 3 Oxygen <=> Pulcherriminic acid + 6 Oxidized ferredoxin + 4 H2O (R10322, EC 1.14.15.13)
2 L-Leucyl-tRNA <=> 2 tRNA(Leu) + Cyclo(L-leucyl-L-leucyl) (R10336, EC 2.3.2.22)

[Cross-references]
PubChem: 172232263
PDB-CCD: 2IO[PDBj]
